CCNYL2 (Homo sapiens): relations recorded in Comparative Toxicogenomics Database
Pathway Commons computed the links between genes from records about chemicals. Many just mean that two genes share a chemical or a treatment in the cited papers.

CCNYL2 has its state changed by AQP7 [PMID 11972053, 32406909]; AQP9 [PMID 11972053, 19341753, 32406909]; AS3MT [PMID 28537708, 32406909]; CTSL [PMID 23968587, 32406909]; GSTO1 [PMID 16930657, 32406909]; PNP [PMID 12928150, 19248796, 32406909]; SLCO1B1 [PMID 16479312, 32406909].
CCNYL2 is affected by aristolochic acid A [PMID 33212167]; arsenite(3-) [PMID 32406909].
CCNYL2 is in a complex with G3BP1.